Kinetic measurements of one enzymatic reaction
Saccharomyces cerevisiae: dihydroorotate dehydrogenase (fumarate) (EC 1.3.98.1), URA1 (P28272). Source: Catalytic properties of dihydroorotate dehydrogenase from Saccharomyces cerevisiae: studies on pH, alternate substrates, and inhibitors (PMID 10871048).
  - forward direction; rate law Michaelis-Menten; pH 8, 25 °C; concentration(L-Dihydroorotate) 0 to 0.002 M, concentration(Hexacyanoferrate(III)) 0.001 M, kcat/Km(L-Dihydroorotate) 6.9e+06 ± 8e+05 M^-1 s^-1, kcat 190 ± 20 s^-1
  - forward direction; inhibited by 5-Nitroorotate
  - forward direction; inhibited by 5-Azaorotic acid
  - forward direction; inhibited by 5-Bromoorotate
  - forward direction; inhibited by 5-Fluoroorotate
  - forward direction; inhibited by Orotate methylester
  - forward direction; inhibited by 5-Aminoorotate
  - forward direction; inhibited by Uracil
  - forward direction
  - forward direction; inhibited by Uracil; rate law Noncompetitive inhibition; pH 8, 25 °C; Ki(Orotate) 47 ± 28 M, concentration(L-Dihydroorotate) 1e-05 to 0.0001 M, concentration(Orotate) 0 to 0.0001 M, Ki(Orotate) 1.04e-05 ± 1.1e-06 M
  - forward direction; rate law Product inhibition; pH 9.05, 25 °C; Km(L-Dihydroorotate) 1.6e-05 ± 1.6e-06 M, concentration(L-Dihydroorotate) 5e-05 M, Ki(Orotate) 5.7e-06 ± 9e-07 M
  - forward direction; rate law Product inhibition; pH 8, 25 °C; Ki(Orotate) 1.02e-05 ± 9e-07 M, concentration(L-Dihydroorotate) 5e-05 M

Reaction: Hexacyanoferrate(III) + L-Dihydroorotate <-> Orotate + Hexacyanoferrate(II) (SABIO-RK)
MetaNetX Reaction: MNXR130240